References for The Insect Nodavirus Channel-forming Chain F (Gamma-Peptide) Family (TC 1.A.61)

Bong D.T., C. Steinem, A. Janshoff, J.E. Johnson, M. Reza Ghadiri. (1999). A Highly Membrane-Active Peptide in Flock House Virus: Implications for the Mechanism of Nodavirus Infection. Chem Biol. 6(7):473-481.
Janshoff A., D.T. Bong, C. Steinem, J.E. Johnson, and M.R. Ghadiri. (1999). An Animal Virus-Derived Peptide Switches Membrane Morphology: Possible Relevance to Nodaviral Transfection Processes. Biochemistry. 38(17):5328-5336.
Nangia, S., K.J. Boyd, and E.R. May. (2019). Molecular dynamics study of membrane permeabilization by wild-type and mutant lytic peptides from the non-enveloped flock house virus. Biochim. Biophys. Acta. Biomembr 183102. [Epub: Ahead of Print]